The Outer Bacterial Membrane Secretin (Secretin) Family (TC 1.B.22)
============================================================

Transporter Classification Database family. Class 1: Channels/Pores; subclass 1.B: β-Barrel Porins. Superfamily: Outer Membrane Pore-forming Protein I (OMPP-I) Superfamily. 24 transport systems.

1.B.22.1.1  PulD protein secretin. Involved in protein secretion via the Type II MTB system (TC# 3.A.15). PulD allows the efflux of small fluorescent molecules with a permeation cutoff similar to that of general porins and is constitutively open (Disconzi et al. 2014).
Example: PulD of Klebsiella oxytoca [Gram-negative bacteria]
Substrates: protein polypeptide chain, molecule
Protein: pulD (P15644) - Secretin PulD - Klebsiella pneumoniae - 1 TMS - Cell outer membrane
PMIDs: 2677007
Pfam: PF00263, PF03958

1.B.22.1.2  XcpQ secretin protein
Example: XcpQ of Pseudomonas aeruginosa [Gram-negative bacteria]
Substrates: protein polypeptide chain
Protein: xcpQ (P35818) - Secretin XcpQ - Pseudomonas aeruginosa (strain ATCC 15692 / DSM 22644 / CIP 104116 / JCM 14847 / LMG 12228 / 1C / PRS 101 / PAO1) - Cell outer membrane / Peripheral membrane protein
Structures: 4E9J, 4EC5, 5MP2, 5NGI, 5WLN
PMIDs: 7934833, 10984043
Pfam: PF00263, PF03958

1.B.22.1.3  The dodecameric secretin, GspD of 650 aas. The 3-d structure is known (PDB 5WQ8) (Korotkov et al. 2013). It reveals a double β-barrel channel with about 60 β-strands in each barrel (Yan et al. 2017).
Example: GspD of E. coli
Substrates: protein polypeptide chain
Proteins: pqqU (P76115) - Pyrroloquinoline quinone transporter - Escherichia coli (strain K12) - Cell outer membrane / Peripheral membrane protein; gspD (P45758) - Putative secretin GspD - Escherichia coli (strain K12) - Cell outer membrane
Structures: 5WQ7, 6V81

1.B.22.1.4  
Protein: IV (P03666) - Virion export protein - Enterobacteria phage f1 (Bacteriophage f1) - 1 TMS - Host membrane / Single-pass type I membrane protein

1.B.22.1.5  
Protein: bfpB (Q9S142) - Outer membrane lipoprotein BfpB - Escherichia coli O111:H- - 1 TMS - Cell outer membrane / Lipid-anchor

1.B.22.1.6  
Protein: BD_RS00530 (Q6MRH2) - Putative pilus assembly transmembrane protein - Bdellovibrio bacteriovorus (strain ATCC 15356 / DSM 50701 / NCIB 9529 / HD100) - 1 TMS

1.B.22.2.1  PilQ fimbrial subunit secretin
Example: PilQ of Pseudomonas aeruginosa [Gram-negative bacteria]
Protein: pilQ (P34750) - Fimbrial assembly protein PilQ - Pseudomonas aeruginosa (strain ATCC 15692 / DSM 22644 / CIP 104116 / JCM 14847 / LMG 12228 / 1C / PRS 101 / PAO1) - 1 TMS - Cell outer membrane
PMIDs: 7901733, 10984043
Pfam: PF00263, PF03958, PF07660

1.B.22.2.2  The Type IV pilus biogenesis/competence secretin precursor, PilQ (may serve as a pore for (1) pilus export, (2) DNA uptake, (3) heme uptake, (4) antimicrobial uptake (Tønjum et al., 1998); Binds DNA (Assalkhou et al., 2007); Structure known to 12 Å resolution (Collins et al., 2004) The pilus biogenesis factor, PilW (ABX73034) facilitates formation and/or stability of secretin (PilQ) multimers. The 3-D structure of PilW is known (Trindade et al., 2008).
Example: PilQ of Neisseria meningitidis (Q9ZHF3) [Gram-negative bacteria]
Protein: pilQ (Q9ZHF3) - Type IV pilus biogenesis and competence protein PilQ - Neisseria meningitidis serogroup B / serotype 15 (strain H44/76) - Cell outer membrane / Peripheral membrane protein
PMIDs: 9701807
Pfam: PF00263, PF03958, PF07660

1.B.22.2.3  Fimbrial usher, HofQ of 760 aas
Example: HofQ of Chlamydia trachomatis [Chlamydiae]
Protein: L0URL9 - Putative outer membrane porin HofQ - Chlamydia trachomatis - 1 TMS - Cell outer membrane

1.B.22.2.4  The secretin, PilQ (SglA) of 901 aas, required for pilus biogenesis, social motility and development of fruiting bodies (Wall et al. 1999).
Example: PilQ of Myxococcus xanthus [Proteobacteria]
Protein: Q9ZFG1 - PilQ - Myxococcus xanthus (strain DK 1622) - 1 TMS - Cell outer membrane
Structures: 3JC8, 3JC9

1.B.22.3.1  HrpH hypersensitivity response secretin
Example: HrpH of Pseudomonas syringae [Gram-negative bacteria]
Substrates: protein polypeptide chain
Protein: sctC (Q01723) - Type 3 secretion system secretin - Pseudomonas syringae pv. syringae - Cell outer membrane
PMIDs: 1400238, 7579617
Pfam: PF00263, PF03958

1.B.22.3.2  InvG invasion protein secretin
Example: InvG of Salmonella typhimurium [Gram-negative bacteria]
Substrates: protein polypeptide chain
Protein: sctC1 (P35672) - SPI-1 type 3 secretion system secretin - Salmonella typhimurium (strain LT2 / SGSC1412 / ATCC 700720) - Cell outer membrane / Peripheral membrane protein
Structures: 2Y9K, 3J1V, 4G08, 5TCQ, 5TCR, 6DV3, 6DV6, 6PEE, 6PEM, 6PEP, 6Q14, 6Q15, 6Q16, 6XFK, 6XFL
PMIDs: 7868245, 7997169, 11677609
Pfam: PF00263, PF03958

1.B.22.3.3  YscC secretin
Example: YscC of Yersinia enterocolitica [Gram-negative bacteria]
Substrates: protein polypeptide chain
Protein: sctC (Q01244) - Type 3 secretion system secretin - Yersinia enterocolitica - Cell outer membrane
PMIDs: 1860816
Pfam: PF00263, PF03958

1.B.22.3.4  NolW secretin
Example: NolW of Rhizobium spp. [Gram-negative bacteria]
Protein: nolW (P55712) - Nodulation protein NolW - Sinorhizobium fredii (strain NBRC 101917 / NGR234) - 1 TMS - Membrane / Single-pass membrane protein

1.B.22.4.1  ComE competence protein secretin
Example: ComE of Haemophilus influenzae [Gram-negative bacteria]
Substrates: protein polypeptide chain
Protein: comE (P31772) - Competence protein E - Haemophilus influenzae (strain ATCC 51907 / DSM 11121 / KW20 / Rd) - 1 TMS - Cell outer membrane
PMIDs: 1916268, 7542800, 1856167
Pfam: PF00263, PF03958

1.B.22.4.2  HofQ, may facilitate double stranded DNA uptake in E. coli (Sun et al., 2009).
Example: HofQ of E. coli (Q1R5P6) [Gram-negative Bacteria]
Substrates: double-stranded DNA polynucleotide
Protein: Q1R5P6 - Protein transport protein HofQ - Escherichia coli (strain UTI89 / UPEC) - Cell outer membrane
PMIDs: 16585510
Pfam: PF00263, PF03958, PF07660

1.B.22.4.3  HofQ competence protein, the outer membrane DNA translocase (Tarry et al., 2011). The 2.3Å structures of the extramembraneous domains are known (Tarry et al., 2011).
Example: HofQ of Aggregatibacter actinomycetemcomitans (C6ALC5) [Bacteria]
Substrates: protein polypeptide chain
Protein: C6ALC5 - Protein transport protein HofQ - Aggregatibacter aphrophilus (strain NJ8700) - 1 TMS - Cell outer membrane
PMIDs: 19447908
Pfam: PF00263, PF03958

1.B.22.4.4  DNA uptake porin, HofQ, of 428 aas and 1 N-terminal TMS and 36 beta strands, is required for the use of extracellular DNA as a nutrient.
Example: HofQ of Klebsiella pneumoniae
Substrates: deoxyribonucleic acid
Protein: AGT22205.1 - outer membrane porin HofQ - Klebsiella pneumoniae JM45 - 1 TMS

1.B.22.4.5  Outer membrane porin of 382 aas and 1 or 2 N-terminal TMSs.
Example: OMP of Megasphaera sp.
Protein: KUH55735.1 - hypothetical protein AT798_05600 - Megasphaera sp. DJF_B143

1.B.22.5.1  Gene IV protein secretin
Example: Gene IV protein of bacteriophage f1 [Gram-negative bacteria]
Substrates: protein polypeptide chain
PMIDs: 6282703, 6292494, 439137, 10564514
Pfam: PF00263

1.B.22.5.2  Putative pilus assembly transmembrane protein of 509 aas, PilQ.
Example: PilQ of Bdellovibrio bacteriovorus
Substrates: macromolecule

1.B.22.5.3  Bundle-forming pilus-B (BfpB) secretin (catalyzes export of pilins and EPEC proteins; uptake of vancomycin). (BfpB complex formation requires BfpG, 113 aas; gbBAA84839). While the N-terminus is periplasmic, the C-terminus is extracelllular. BfpB may form a beta barrel with 16 transmembrane beta strands with a C-terminal segment passing through the center of each monomer (Lieberman et al. 2015).
Example: BfpB of enteropathogenic E. coli [Proteobacteria]
Pfam: PF00263, PF07655

1.B.22.6.1  NolW secretin Bacteria Proteobacteria NolW of Rhizobium spp.
Substrates: protein polypeptide chain
PMIDs: 9163424, 19376903

1.B.22.7.1  Bundle-forming pilus-B (BfpB) secretin (catalyzes export of pilins and EPEC proteins; uptake of vancomycin). (BfpB complex formation requires BfpG, 113 aas; gbBAA84839). While the N-terminus is periplasmic, the C-terminus is extracelllular. BfpB may form a beta barrel with 16 transmembrane beta strands with a C-terminal segment passing through the center of each monomer (Lieberman et al. 2015).
Example: Bacteria Proteobacteria BfpB of enteropathogenic E. coli
Substrates: vancomycin, protein polypeptide chain
PMIDs: 8626330, 10496929, 8932312